Pathway figure: Activation of transmembrane RAGE in COPD
Paper: Small Airways Disease, Biomarkers and COPD: Where are We?. Priyamvada S Chukowry, et al. Int J Chron Obstruct Pulmon Dis. 2021;16:351-365. PMC7899307, F2

Caption: Activation of transmembrane RAGE in COPD. (A) The soluble isoform of receptor for advanced glycation endproducts (sRAGE) can arise from (i) alternative mRNA splicing or (ii) through ADAM10-mediated proteolytic cleavage of the transmembrane isoform. (B) Under normal physiological conditions, sRAGE performs as a decoy receptor; ligands of RAGE preferentially bind to the soluble isoform, creating a complex that is then degraded. Studies in the context of COPD have shown an enhanced expression of transmembrane RAGE and its ligands, as well as a decreased concentration of sRAGE. Consequently, RAGE ligands are able to bind to their cognate receptor, initiating a downstream pathway that eventuates in an inflammatory response. Dia-1, a Rho effector protein, is bound to the C-terminal of RAGE and is responsible for activation of a Rho-like small GTPase: Rac1. NADPH oxidases (NOXes) signal through Rac1 to generate downstream reactive oxygen species (ROS). ROS are an intracellular signaling intermediate, which increase tyrosine kinase activity and initiate the PI3K/Akt pathway. Activation of Akt promotes the nuclear translocation of NFkB and subsequent transcription of several genes, including pro-inflammatory cytokines TNF-ɑ and interleukin- (IL-) 1, 2, 6, 8 and 12. Alternative pathways of NFkB initiation are achieved through p21/Ras-ERK1/2 or p38 activation. A positive feedback loop is initiated by the NFkB transcription of RAGE.
